diethylene glycol dibenzoate
Mus musculus, Comparative Toxicogenomics Database, MeSH C542008

Diethylene glycol dibenzoate results in increased expression of mRNA:
- Cebpb, Fabp4, Pparg (PMID 29410257)

Effects on cell and tissue processes:
- diethylene glycol dibenzoate results in increased positive regulation of lipid storage, in 3T3-L1 Cells (PMID 29410257)
